L-dopaquinone zwitterion (Homo sapiens): relations recorded in HumanCyc
Pathway Commons derived these pairs by rule from the database's reactions. Any PMIDs belong to those reactions, and may not test the pair.

L-dopaquinone zwitterion is produced from L-dopa zwitterion.
L-dopaquinone zwitterion is used to produce 2-S-cysteinyl-DOPA; 5-S-cysteinyldopaquinone zwitterion; Cysteinyldopa.
L-dopaquinone zwitterion reacts with 2-S-cysteinyl-DOPA; Cysteinyldopa; L-cysteine zwitterion.